Reaction: NADH + 16-triacontenal = triacontan-1-ol + NAD(+)
Not balanced or not checked.
Compounds:
- NADH (MNXM10; chebi:57945), C21H27N7O14P2, charge -2, SMILES NC(=O)C1=CN([C@@H]2O[C@H](COP(=O)([O-])OP(=O)([O-])OC[C@H]3O[C@@H](N4C=NC5=C4N=CN=C5N)[C@H](O)[C@@H]3O)[C@@H](O)[C@H]2O)C=CC1
- 16-triacontenal (MNXM33535; metacycM:CPD-8467), C30H58O, charge 0, SMILES CCCCCCCCCCCCC/C=C/CCCCCCCCCCCCCCC=O
- triacontan-1-ol (MNXM87692; chebi:28409), C30H62O, charge 0, SMILES CCCCCCCCCCCCCCCCCCCCCCCCCCCCCCO
- NAD(+) (MNXM8; chebi:57540), C21H26N7O14P2, charge -1, SMILES NC(=O)C1=CC=C[N+]([C@@H]2O[C@H](COP(=O)([O-])OP(=O)([O-])OC[C@H]3O[C@@H](N4C=NC5=C4N=CN=C5N)[C@H](O)[C@@H]3O)[C@@H](O)[C@H]2O)=C1

The same reaction in each source database:
- ModelSEED: NAD + 1-Triacontanol = NADH + 3 H+ + 16-triacontenal

Names: alcohol dehydrogenase [NAD(P)+]; ALCOHOL-DEHYDROGENASE-NADP+-RXN.c.metaexp.CPD-7877_CPD-8467_NAD_NADH; alcohol dehydrogenase [NAD(P)]; alcohol:NAD(P)+ oxidoreductase; aldehyde reductase (NADPH/NADH); retinal reductase; alcohol dehydrogenase [NAD(P)(+)]
EC numbers: 1.1.1.71 (alcohol dehydrogenase [NAD(P)(+)])
Source identifiers: ModelSEED rxn36148
MetaNetX MNXR181475
